DLX6 (distal-less homeobox 6)
Signalling relations curated in SPIKE. Organism: Homo sapiens.

Upstream: ATM regulates (effect not stated) DLX6 by phosphorylation [Matsuoka 2007, PMID 17525332]